Ortholog: transforming growth factor beta activator LRRC33
KEGG ortholog K26317
Symbol: NRROS, LRRC33

[Pathways]
- TGF-beta signaling pathway (map04350)

[Diseases]
- Early-onset seizures with neurodegeneration and brain calcifications (H02770)

[Genes in model organisms]
- Homo sapiens (human): NRROS
- Mus musculus (house mouse): Nrros
- Rattus norvegicus (rat): Nrros
- Danio rerio (zebrafish): nrros

[Cross-references]
- GO: 0050431

[References]
- Liu J et al. Identification and characterization of a unique leucine-rich repeat protein (LRRC33) that inhibits Toll-like receptor-mediated NF-kappaB activation. Biochem Biophys Res Commun 434:28-34 (2013) doi:10.1016/j.bbrc.2013.03.071
